UMP biosynthesis via de novo pathway in Beutenbergia cavernae (strain ATCC BAA-8 / DSM 12333 / CCUG 43141 / JCM 11478 / NBRC 16432 / NCIMB 13614 / HKI 0122)

Class: Pyrimidine metabolism

Sub-pathway: (S)-dihydroorotate from bicarbonate
Step 1 of 3: Carbamoyl phosphate synthase large chain, gene carB (Bcav_2038), UniProt C5C687, EC 6.3.4.16, 6.3.5.5
  hydrogencarbonate + L-glutamine + 2 ATP + H2O = carbamoyl phosphate + L-glutamate + 2 ADP + phosphate + 2 H(+) [RHEA:18633]
  hydrogencarbonate + NH4(+) + 2 ATP = carbamoyl phosphate + 2 ADP + phosphate + 2 H(+) [RHEA:18029]
  Cofactors: Mg(2+), Mn(2+)
  Evidence for the pathway: by sequence model
Step 2 of 3: Aspartate carbamoyltransferase catalytic subunit, gene pyrB (Bcav_2034), UniProt C5C683, EC 2.1.3.2
  carbamoyl phosphate + L-aspartate = N-carbamoyl-L-aspartate + phosphate + H(+) [RHEA:20013]
  Evidence for the pathway: by sequence model
